A lipid-related gene of Arabidopsis thaliana (LIPID MAPS Proteome Database).

Similarity: Belongs to the sterol desaturase family. {ECO:0000305}.
Subcellular Location: Membrane {ECO:0000305}; Multi-pass membrane protein {ECO:0000305}.
Tissue Specificity: Not detected in any tissues. {ECO:0000269 PubMed:21386033}.
GO function: iron ion binding (IEA); oxidoreductase activity (IEA)
GO process: fatty acid biosynthetic process (IEA)
GO component: integral component of membrane (IEA)
Domains: Fatty_acid_hydroxylase; Uncharacterised domain Wax2, C-terminal

Name of this entry: AT2G37700, protein CER1-like 2 (Arabidopsis thaliana).